# AMHR2+BMPR1A
Organism: Homo sapiens

Ligands in cell-cell communication lists:
AMH (Anti-Muellerian hormone): listed by CellChatDB (via LIANA), CellChatDB v2, CellPhoneDB (via LIANA), CellPhoneDB v5, Cellinker (via LIANA), ICELLNET (via LIANA), ICELLNET v2, LIANA consensus, OmniPath ligrecextra; AMH signalling; secreted signaling; KEGG: hsa04060; Signaling by Muellerian-inhibiting factor; ligand-receptor; Cytokine: TGF; stimulation; PMID 22710174, 32333774, 26003656, 7997230, 8889695, 14656478, 12368913